CPS1 homomer
Homo sapiens, CORUM

Carbamoyl-phosphate synthase (CPS1) catalyzes the first step of ammonia detoxification to urea requiring N-acetyl-L-glutamate (NAG) as essential activator to prevent ammonia/amino acids depletion. The crystals of the apo and the ligand-bound forms of human recombinant CPS1 contained in their asymmetric units, one or two similar dimers.

Functions: urea cycle; mitochondrion; carbamoyl phosphate biosynthetic process
Drugs: Using enzyme activity assays, it was shown that the combination of MgATP and carglumic acid (N-carbamyl-L-glutamate; NCG) increases CPS1 activity by protecting it from elastase inactivation or thermal inactivation (PMID: 23649895).
Cell line: in vitro
Purification: x-ray crystallography
Reference: PMID 26592762

Subunits (1):
- CPS1 (carbamoyl-phosphate synthase 1): Carbamoyl-phosphate synthase [ammonia], mitochondrial; 2 copies
